Organism: Homo sapiens
Location: Secreted
General function: Involved in regulation of bone mineralization
Specific function: Constitutes 1-2% of the total bone protein. It binds strongly to apatite and calcium
Domains: Gla (PF00594)

Associated metabolites:
Calcium; Menadione (PMID 3060178); Vitamin K1 (PMID 10418836, 11374034, 11541904, 11668761, 11678581)

Gene Ontology:
Component: extracellular region
Function: cation binding; calcium ion binding; ion binding; metal ion binding; binding
Process: regulation of multicellular organismal process; regulation of bone mineralization; regulation of ossification; biological regulation; regulation of biological process

References:
PMID 15489334, PMID 16710414, PMID 2336375, PMID 3019668, PMID 6967872

Protein: Osteocalcin (gene BGLAP, UniProt P02818, HMDBP02008, locus 1q25-q31); also called BGP, Bone Gla protein, Gamma-carboxyglutamic acid-containing protein